Concanamycin A
KEGG compound C15761

[Properties]
* Formula: C46H75NO14
* Exact mass: 865.5188
* Mol weight: 866.086
* Sequence: 0 Mad  1 Mak  2 Mtk  3 Mak  4 Mtk  5 Mtk  6 Mxd  7 Mad  8 Mte 9 Mtk  10 Etk  11 Mtd  12 Mtd  13 Mxn
* Type: PK
* Organism: Streptomyces neyagawaensis ATCC 27449
* Gene: 0,1 CONA [UP:Q3S866]; 2-4 CONB [UP:Q3S865]; 5-7 CONC [UP:Q3S864]; 8,9 COND [UP:Q3S863]; 10-12 CONE [UP:Q3S869]; 13 CONF [UP:Q3S868]

[Cross-references]
* CAS: 80890-47-7
* PubChem: 47205087
* ChEBI: 73167
* NIKKAJI: J42.244D
